(E)-4-oxonon-2-enal (Homo sapiens): relations recorded in Recon X
Pathway Commons derived these pairs by rule from the database's reactions. Any PMIDs belong to those reactions, and may not test the pair.

(E)-4-oxonon-2-enal is produced from 4-Hydroperoxy-2-nonenal [PMID 11408659, 11686005].
(E)-4-oxonon-2-enal is used to produce 4-Hydroperoxy-2-nonenal [PMID 11408659, 11686005].
(E)-4-oxonon-2-enal reacts with nonanedioic acid [PMID 11408659, 11686005].